Relations of Homo sapiens TTR in Comparative Toxicogenomics Database, through Pathway Commons
Gene-to-gene relations here were derived automatically, often by joining two papers through a shared chemical. They need not mean that one gene acts on the other.

TTR controls expression of APP.
TTR has its expression controlled by BMP4 [PMID 34480604]; EGF [PMID 34480604]; FGF1 [PMID 34480604]; FGF2 [PMID 34480604]; FGF9 [PMID 34480604]; HGF [PMID 34480604]; INHBA [PMID 34480604]; NOG [PMID 27188386]; WNT3A [PMID 34480604].
TTR has its state changed by ABCG2 [PMID 23896426, 37660740]; AHR [PMID 10631123, 19033396, 23528250]; ATOX1 [PMID 17630783, 23896426, 32278528]; ATP7A [PMID 11350187, 14985339, 15467011, 15923132, 17630783, 21336677 and 6 more]; ATP7B [PMID 16549536, 17630783, 23896426, 24368744, 24522273, 32278528]; CA1 [PMID 17630783, 23720494, 23896426]; CD36 [PMID 27528273, 31077750, 35380827]; CLDN3 [PMID 17630783, 23053666, 23896426]; CLDN4 [PMID 17630783, 23053666, 23896426]; CYP2B6 [PMID 16601080, 18161906, 19033396, 20804816, 23249762, 29283575]; DIO1 [PMID 10631123, 10869457, 12649043, 13129501, 16131326, 16478101 and 16 more]; DIO2 [PMID 12649043, 13129501, 16627555, 17553549, 19033396, 20039755 and 4 more]; DIO3 [PMID 12649043, 13129501, 16627555, 17553549, 19033396, 20039755 and 3 more]; EGF [PMID 1502195, 17630783, 23896426]; ESR1 [PMID 23896426, 31689473]; GCLC [PMID 23896426]; GH1 [PMID 10631123, 10869457, 16478101, 17311540, 17324600, 18161906 and 9 more]; HSPA1B [PMID 16513158, 17630783, 23896426]; IFNA1 [PMID 16005709, 17630783, 23896426]; IFNA13 [PMID 16005709, 17630783, 23896426]; IFNG [PMID 17630783, 19306086, 23896426]; IL1A [PMID 1502195, 9278552, 17630783, 23896426]; IL1B [PMID 1502195, 17630783, 23896426]; IL6 [PMID 16513158, 17630783, 20471814, 21333594, 23896426]; LEP [PMID 10965932, 17630783, 23896426].
TTR has its state changed by LRAT [PMID 18316031, 21591606]; MCOLN1 [PMID 17630783, 20864526, 23896426]; MIR182 [PMID 17630783, 22045813, 23896426]; MIR183 [PMID 17630783, 22045813, 23896426]; MIR96 [PMID 17630783, 22045813, 23896426]; MT1A [PMID 22995156, 23896426]; MT2A [PMID 20303360, 21328412, 23896426]; MTHFR [PMID 17630783, 23896426, 24583748]; NBDY [PMID 17630783, 23720494, 23896426]; NGB [PMID 17630783, 19154338, 23896426]; PPCDC [PMID 17630783, 23720494, 23896426]; PSEN1 [PMID 17630783, 21239495, 23896426]; RBP1 [PMID 16150442, 21591606]; RDH12 [PMID 16269441, 21591606]; RPE65 [PMID 16150724, 21591606]; SCO1 [PMID 17630783, 21563821, 23896426]; SCO2 [PMID 17630783, 21563821, 23345593, 23896426]; SELENBP1 [PMID 17630783, 23720494, 23896426]; SLC11A2 [PMID 12388109, 17630783, 19306086, 22562489, 23896426, 28904291]; SLC22A11 [PMID 20639259, 27528273, 31077750, 35835357]; SLC22A12 [PMID 20639259, 27528273, 31077750, 35835357]; SLC30A1 [PMID 17630783, 18615482, 23896426]; SLC30A2 [PMID 17065149, 17126599, 17349999, 17630783, 19494234, 19496757 and 1 more]; SLC30A3 [PMID 17349999, 17630783, 23896426]; SLC30A5 [PMID 17234632, 17630783, 23896426].
TTR has its state changed by SLC30A8 [PMID 16984975, 17630783, 23896426]; SLC31A1 [PMID 17630783, 23896426, 25594011, 32278528]; SLC31A2 [PMID 17630783, 23896426, 24522273]; SLC39A1 [PMID 11301334, 12888280, 14525987, 15322118, 17126599, 17630783 and 2 more]; SLC39A14 [PMID 23896426, 28904291]; SLC39A4 [PMID 12801924, 14709598, 15322118, 17126599, 17202136, 17630783 and 1 more]; SLC39A6 [PMID 12839489, 17126599, 17630783, 18272141, 23896426]; SLC39A8 [PMID 17630783, 18390834, 22345571, 23896426, 26102734, 34822840]; SLC47A1 [PMID 23896426, 27871888]; SLC47A2 [PMID 23896426, 27871888]; SLC8A1 [PMID 10329968, 23896426]; SLCO1B1 [PMID 16601080, 18161906, 19033396, 20176623, 20804816]; SLCO1B3 [PMID 16601080, 18161906, 19033396, 20176623, 20804816]; SLCO2B1 [PMID 16601080, 18161906, 19033396, 20176623, 20804816]; SMIM1 [PMID 17630783, 23720494, 23896426]; STRA6 [PMID 18316031, 21591606]; TNF [PMID 7532385, 16513158, 17630783, 19306086, 22345571, 23896426]; TRPM7 [PMID 17630783, 23896426, 30770447, 32080757]; TRPV5 [PMID 17630783, 23896426, 23968883]; TRPV6 [PMID 17630783, 21146870, 23896426, 23968883].
TTR is affected by 2,2',4,4',5,5'-hexachlorobiphenyl [PMID 21357386]; 2,2',4,4',5,6'-Hexabromodiphenyl ether; 2,2',4,4'-Tetrabromodiphenyl ether [PMID 16601080, 18161906]; 2,2',4,5'-Tetrabromodiphenyl ether [PMID 29283575]; 2,4,6-tribromophenol; 2,4-dibromophenol; 3,3',5,5'-tetrabromobisphenol A [PMID 16478101, 16601080, 27093678, 31077750]; 3,3',5-triiodo-L-thyronine; 3,5-dichlorobiphenyl [PMID 16478101]; 4-bromophenyl 2,4-dibromophenyl ether; 4-chlorobiphenyl [PMID 23584369]; 4-hydroxyphenyl retinamide [PMID 21591606]; 4-nonylphenol [PMID 31077750]; 8-anilinonaphthalene-1-sulfonic acid; Arsenic [PMID 25304211]; CGP 52608 [PMID 28238834]; CHIR 99021 [PMID 34480604]; Copper [PMID 17630783]; L-ascorbic acid [PMID 34480604]; L-ascorbic acid 2-phosphate [PMID 34480604]; Nonylphenol; PCB138 [PMID 21357386]; Resveratrol [PMID 23557933]; Silver [PMID 26014281]; T-2 toxin [PMID 31077750].
TTR is affected by Tetrachlorobisphenol A [PMID 16478101, 31077750]; Thyroxine [PMID 23584369]; XAV939 [PMID 34480604]; Zinc deficiency [PMID 17630783]; aflatoxin B1 [PMID 20106945, 27153756]; all-trans-retinol [PMID 21591606]; arotinoid acid [PMID 34480604]; benzo[a]pyrene [PMID 22228805, 22316170, 27195522, 27901495, 32234424]; benzylpenicillin [PMID 24737281]; bis(2-ethylhexyl) phthalate [PMID 32201330]; bisphenol A [PMID 16478101, 30903817, 31077750]; cadmium atom; carbamazepine; copper(II) sulfate [PMID 19549813]; cortisol [PMID 34480604]; cyclosporin A [PMID 20106945, 25562108, 27989131]; cylindrospermopsin [PMID 30500929]; diethylstilbestrol [PMID 15469931, 31077750]; diflunisal [PMID 27093678]; dorsomorphin [PMID 27188386]; flame retardant [PMID 18161906, 29283575]; fonofos [PMID 22847954]; hydrogen peroxide [PMID 20044591]; indometacin [PMID 24737281]; mercury dibromide [PMID 26272509, 27188386].
TTR is affected by methylmercury chloride [PMID 34089799, 35527009]; nickel atom; paracetamol [PMID 17522070, 29067470]; parathion [PMID 22847954]; pentachlorophenol [PMID 31077750]; perfluorobutanesulfonic acid [PMID 27528273]; perfluorobutyric acid [PMID 27528273]; perfluorodecanoic acid [PMID 27528273]; perfluorododecanoic acid [PMID 27528273]; perfluoroheptanoic acid [PMID 27528273]; perfluorohexanoic acid [PMID 27528273]; perfluorononanoic acid [PMID 27528273]; perfluorooctane-1-sulfonic acid [PMID 27528273, 31077750]; perfluorooctanoic acid [PMID 27528273, 31077750]; perfluoroundecanoic acid [PMID 27528273]; phenylmercury acetate [PMID 26272509, 27188386]; polybromobiphenyl; polychlorobiphenyl [PMID 10631123]; propanal [PMID 26079696]; quercetin [PMID 21632981]; quinolin-8-ol [PMID 21632981]; silicon dioxide [PMID 25895662]; sodium arsenite [PMID 12760830, 26057477, 26674514, 29301061, 29361514, 37682722]; tafamidis [PMID 25595224, 27093678]; terbufos [PMID 22847954].
TTR is affected by triclosan; valproic acid [PMID 24896083, 27188386, 29154799].
TTR is in a complex with APP; RBP4 [PMID 8639713]; RORA.